Organism: Homo sapiens
Category: Metabolic

Description
Metabolites of Zaleplon are predicted with biotransformer.

Proteins
Cytochrome P450 3A4 (CYP3A4, P08684)

Compounds and other labels in the diagram
Liver; Zaleplon

References
PMID 35536252

Pathway: Zaleplon Predicted Metabolism Pathway new (PW176167)